Organism: Homo sapiens

Regulation collected from pathway and interaction resources:
1. E2F4 (Transcription factor E2F4) regulates transcription of [this gene product] [HTRIdb; PMID 17531812]

Intercellular roles and location: adhesion, cell adhesion, cell surface, cell surface ligand, ligand, plasma membrane, secreted
SignaLink pathways: Notch

Target: CNTN6
Identifier: Q9UQ52
Protein name: Contactin-6